an icosanoyl-[acp domain within a fatty acid synthase] (cpd48786) in ModelSEED biochemistry

formula C34H64N3O9PR2S, charge 0; SMILES *[NH2+][C@@H](COP(=O)([O-])OCC(C)(C)[C@@H](O)C(=O)NCCC(=O)NCCSC(=O)CCCCCCCCCCCCCCCCCCC)C(*)=O

MetaCyc Icosanoyl-TYPE-I-FAS-ACPs

Consumed in:
- NADP + an icosanoyl-[acp domain within a fatty acid synthase] <=> NADPH + H+ + a (2E)-icos-2-enoyl-[acp domain within a fatty acid synthase] (rxn57501)
- H+ + Malonyl-CoA + an icosanoyl-[acp domain within a fatty acid synthase] <=> CoA + CO2 + a 3-oxodocosanoyl-[acp domain within a fatty acid synthase] (rxn57779)